Ortholog: putative membrane protein
KEGG ortholog K08982

Functional classification
  KEGG Orthology (KO) > Not Included in Pathway or Brite > Poorly characterized > General function prediction only

Cross-references
  COG: COG3462
